# BIRC2
Type: protein
Organism: Homo sapiens
Identifier: Q13490
Protein name: Baculoviral IAP repeat-containing protein 2

Curated causal relations that act on it:
BIRC3 (Baculoviral IAP repeat-containing protein 3) up-regulates the activity of BIRC2 by binding.
  Evidence (PMID 23070005; Homo sapiens): Ligand-stimulated aggregation of receptor complexes causes recruitment of multiple traf2 trimers, which in turn leads to cIAP1 or cIAP2 dimerization.

TRADD (Tumor necrosis factor receptor type 1-associated DEATH domain protein) up-regulates the activity of BIRC2 by binding.
  Evidence (PMID 8943045; Homo sapiens, HEK-293 cell, U-937 cell, HeLa cell): The recruitment of TRAF2 and c-IAP1 to TNF-R1 is TNF-dependent, is mediated by TRADD. N-terminal domain of tradd may become accessible to traf2, thereby permitting recruitment of the traf2/ciap1 heterocomplex.

TRAF2 (TNF receptor-associated factor 2) up-regulates the activity of BIRC2 by binding.
  Evidence (PMID 18621737; Homo sapiens, fibrosarcoma cell): Through its death domain and amino-terminal region, tradd recruits rip1 (receptor-interacting protein), traf2, and through its interaction with traf2, c-iap1 and c-iap2.
  Evidence (PMID 8548810; Homo sapiens): The c-iaps associate with traf1 and traf3

NFKB1 (Nuclear factor NF-kappa-B p105 subunit) increases the expression of BIRC2 by transcriptional regulation (indirect).
  Evidence (PMID 9733516; Homo sapiens): Thus, our data indicate that nf-kb controls the expression of traf1 and traf2 and c-iap1 and c-iap2

NfKb-p65/p50 (complex: NFKB1, RELA) increases the expression of BIRC2 by transcriptional regulation (indirect).
  Evidence (PMID 9916987; Homo sapiens): The iaps have been shown to be induced by nf-kappab or v-rel in multiple cell lines and conversely, hiap1 and hiap2 have been shown to activate nf-kappab possibly forming a positive feed-back loop.

Ub:E2 (complex: E2 conjugating enzyme, Ubiquitin) up-regulates the activity of BIRC2 by ubiquitination.
  Evidence (PMID 34199813; Homo sapiens): The ubiquitination process is mediated sequentially by three classes of enzymes consisting of a Ub-activating enzyme E1, a Ub-conjugating enzyme E2, and a Ub ligase E3. Ub is first activated by E1 in an adenosine 5′-triphosphate (ATP)-dependent manner t

DIABLO (Diablo IAP-binding mitochondrial protein) down-regulates the activity of BIRC2 by binding.
  Evidence (PMID 10929712; Homo sapiens, HEK-293 cell, NTERA-2 cell): Diablo seem to function as a general iaps neutralizer by binding to these protein. Diablo promotes casp9 activation by binding to inhibitor of apoptosis proteins, iaps, and removing their inhibitory activity. ciap1 and ciap2 undergo autoubiquitination and degradation upon binding to the iap antagonist second mitochondrial activator of caspases (smac)/direct iap-binding protein with low pi (diablo), which is released from the mitochondria.

DIABLO (Diablo IAP-binding mitochondrial protein) down-regulates the quantity of BIRC2 by binding.
  Evidence (PMID 14960576; Homo sapiens, HeLa cell): Smac/DIABLO selectively reduces the levels of c-IAP1 and c-IAP2 but not that of XIAP and livin in HeLa cells.
  Evidence (PMID 10929711; in vitro): Smac promotes caspase-9 activation by binding to inhibitor of apoptosis proteins, IAPs, and removing their inhibitory activity. Smac is normally a mitochondrial protein but is released into the cytosol when cells undergo apoptosis.

XAF1 (XIAP-associated factor 1) down-regulates BIRC2 by binding.
  Evidence (PMID 17613533; Homo sapiens): Immunoprecipitation studies indicate that xaf1 binds to xiap,birc2,birc3.

AT-406 (chemical) down-regulates BIRC2 by chemical inhibition.
  Evidence (Other; Homo sapiens; Selleck)

BIRC2 (Baculoviral IAP repeat-containing protein 2) destabilizes BIRC2 by ubiquitination.
  Evidence (PMID 14960576; Homo sapiens, HeLa cell): Ciap1 and ciap2 undergo autoubiquitination and degradation upon binding to the iap antagonist second mitochondrial activator of caspases (smac)/direct iap-binding protein with low pi (diablo), which is released from the mitochondria.

SCF-FBW7 (complex: SKP1, CUL1, FBXW7) destabilizes BIRC2 by ubiquitination.
  Evidence (PMID 16510124; Homo sapiens, HEK-293 cell): Since Fbxo7 is one component of the SCF complex, we tried to determine whether overexpression of Fbxo7 could promote cIAP1 ubiquitination in the hope to reveal functional aspects of the cIAP1–Fbxo7 interaction. cIAP1-Flag was co-expressed with or without Fbxo7 in 293T cells. In conclusion, our results show that overexpression of Fbxo7 promotes the ubiquitination of cIAP1.